Decrease, Fatty acid beta-oxidation leads to Accumulation, Fatty acid
Key event relationship 190, AOP-Wiki
Upstream event: Decrease, Fatty acid beta-oxidation
Downstream event: Accumulation, Fatty acid

Part of:
- Peroxisomal Fatty Acid Beta-Oxidation Inhibition Leading to Steatosis (AOP 36)
- NR1I2 (Pregnane X Receptor, PXR)  activation leading to hepatic steatosis (AOP 60)